MNXR113584: norsolorinic acid anthrone:oxygen 9-oxidoreductase (norsolorinic acid-forming)

Reaction: norsolorinic acid + H2O = noranthrone + O2
Mass and charge balanced.
EC numbers: 1.13.12.20 (noranthrone monooxygenase)

The same reaction in each source database:
- KEGG R10224 (norsolorinic acid anthrone:oxygen 9-oxidoreductase (norsolorinic acid-forming)): Norsolorinic acid anthrone + Oxygen <=> Norsolorinic acid + H2O
- MetaCyc RXN-11624: norsolorinate anthrone + dioxygen => norsolorinate + H2O
- Rhea 35191: noranthrone + O2 = norsolorinic acid + H2O
- ModelSEED rxn22001 (norsolorinate anthrone oxidase; RXN-11624.c; norsolorinic acid anthrone:oxygen 9-oxidoreductase (norsolorinic acid-forming)): O2 + norsolorinate anthrone = H2O + H+ + hexanoyl-1,3,6,8-tetrahydroxy-anthraquinone
